A KEGG ortholog group

[Functional classification]
  KEGG Orthology (KO) > Brite Hierarchies > Protein families: metabolism > Protein kinases
  KEGG Orthology (KO) > Brite Hierarchies > Protein families: signaling and cellular processes > Two-component system
  Enzymes > 2. Transferases > 2.7  Transferring phosphorus-containing groups > 2.7.13  Protein-histidine kinases > 2.7.13.3  histidine kinase
  Protein kinases > Histidine kinases > LytTR family [OT]
  Two-component system > LytTR family > Unclassified

Name of this ortholog: two-component system, LytTR family, sensor kinase
KEGG ortholog K02478
EC: 2.7.13.3

[Cross-references]
  COG: COG3275
  GO: 0000155
